Caption: Mechanisms by which alterations in GnRH pulse frequency affect ovarian function.Under physiological conditions, the hypothalamic–pituitary axis regulates the pulsatile release of GnRH through the coordinated actions of neurotransmitters and neuropeptides, such as γ-aminobutyric acid (GABA), glutamate, kisspeptin, neurokinin B, and dynorphin. This coordination maintains a balanced secretion of FSH and LH, thereby supporting normal ovarian function, including ovulatory function and sex hormone production. An abnormal increase in GnRH pulse frequency leads to elevated LH secretion and a relative deficiency of FSH, contributing to the development of PCOS, which is characterized by menstrual irregularities, hyperandrogenism, and arrested follicular development. Conversely, a decrease in GnRH pulse frequency activates inflammatory pathways (e.g. IKKβ/NF-κB) and reduces growth hormone levels, resulting in a delayed or attenuated pre-ovulatory GnRH/LH surge, disruption of FSH/LH synchrony, loss of ovarian cyclicity, oocyte mitochondrial dysfunction, and downregulation of FSH receptors, ultimately accelerating ovarian aging
Paper: Peripheral organ crosstalk in the regulation of ovarian endocrine function and reproductive homeostasis. Lixuan Huang, et al. Life Med. 2025 Dec;4(6). PMC12732670, F2
Pathway figure: Mechanisms by which alterations in GnRH pulse frequency affect ovarian function
